Organism: Severe acute respiratory syndrome coronavirus 2
Assembly: Homo-oligomer

Components:
N (Nucleoprotein, UniProt P0DTC9)

Disease: Severe acute respiratory syndrome (SARS) [EFO:0000694]: A viral respiratory infection caused by the SARS coronavirus. It is transmitted through close person-to-person contact. It is manifested with high fever, headache, dry cough and myalgias. It may progress to pneumonia and cause death.
Reactome: R-COV-9694573, R-COV-9697429, R-COV-9694702, R-COV-9694659, R-COV-9694464
PDB structures: 6zco, 7ce0, 6wji, 7r98, 6vyo, 6wkp, 6wzo, 6wzq, 7c22, 6yun, 7de1, 7lv2, 7ltu, 7lux, 7n0i, 7n0r, 7f2e
Evidence: physical interaction evidence used in manual assertion (ECO:0000353); intact:EBI-25617174
References: PMID 32015508, PMID 31987001, PMID 32589897

Complex: SARS-CoV-2 nucleocapsid complex
Complex Portal accession: CPX-5686

Forms the helical ribonucleocapsid (RNP) of the SARS-CoV coronavirus. Packages the positive strand viral genome RNA and plays a fundamental role during virion assembly through its interactions with the viral genome and membrane protein M (P0DTC5). Recognises and binds to a packaging signal, a cis-regulatory element encoded within the viral RNA. Plays an important role in enhancing the efficiency of subgenomic viral RNA transcription as well as viral replication. Forms viral-like particles (VLPs) together with proteins M, E (P0DTC4) and S (P0DTC2) without the requirement of genomic RNA. Inhibits type I interferon (IFN-beta) activation and downstream innate immune responses.

Properties: Forms homodimers that bind to genomic RNA at multiple sites; the binding strength is enhanced by the multi-valency effect. Both, the N- and the C-terminal domains are necessary for packaging the genomic sequences. Subsequently, the C-terminal domain forms oligomers that drive helical nucleocapsid formation and virion assembly. Phosphorylated on S176.

Gene Ontology: viral RNA genome packaging (GO:0019074); single-stranded RNA binding (GO:0003727); host cell Golgi apparatus (GO:0044177); viral capsid (GO:0019028); negative regulation of interferon-beta production (GO:0032688)